Reaction: TCE epoxide <-> Dichloroacetyl chloride (SABIO-RK)
Pathways: Metabolism of xenobiotics by cytochrome P450
KEGG Reaction: R07102